RHEA:53500: 1-hexanoyl-2-acyl-sn-glycero-3-phosphocholine + H2O = 1-hexanoyl-sn-glycero-3-phosphocholine + a fatty acid + H(+)

Left side:
- 1-hexanoyl-2-acyl-sn-glycero-3-phosphocholine: CHEBI:137403; formula C15H29NO8PR, charge 0; SMILES *C(=O)O[C@H](COC(=O)CCCCC)COP(=O)([O-])OCC[N+](C)(C)C
- H2O [water]: CHEBI:15377; formula H2O, charge 0; SMILES O
Right side:
- 1-hexanoyl-sn-glycero-3-phosphocholine: CHEBI:78215; formula C14H30NO7P, charge 0; SMILES CCCCCC(=O)OC[C@@H](O)COP(=O)([O-])OCC[N+](C)(C)C
- a fatty acid [fatty acid anion]: CHEBI:28868; formula CO2R, charge -1; SMILES *C(=O)[O-]
- H(+) [hydron]: CHEBI:15378; formula H, charge 1; SMILES [H+]
Reaction SMILES (left to right): *C(=O)O[C@H](COC(=O)CCCCC)COP(=O)([O-])OCC[N+](C)(C)C.[H]O[H]>>CCCCCC(=O)OC[C@@H](O)COP(=O)([O-])OCC[N+](C)(C)C.*C(=O)[O-].[H+]
Status: approved, chemically balanced.
Gene Ontology function: GO:0004623 A2-type glycerophospholipase activity
Specific form of: a 1,2-diacyl-sn-glycero-3-phosphocholine + H2O = a 1-acyl-sn-glycero-3-phosphocholine + a fatty acid + H(+) (RHEA:15801)

Enzymes curated in Swiss-Prot (5 proteins, 4 organisms):
- Homo sapiens (Human): PLAAT3, Phospholipase A and acyltransferase 3 (P53816; physiological direction left-to-right; experimental; PMID:22605381); PLAAT2, Phospholipase A and acyltransferase 2 (Q9NWW9; physiological direction left-to-right; experimental; PMID:22605381)
- Mus musculus (Mouse): Plaat3, Phospholipase A and acyltransferase 3 (Q8R3U1; physiological direction left-to-right; by similarity)
- Pongo abelii (Sumatran orangutan) (Pongo pygmaeus abelii): PLAAT3, Phospholipase A and acyltransferase 3 (Q5R611; physiological direction left-to-right; by similarity)
- Rattus norvegicus (Rat): Plaat3, Phospholipase A and acyltransferase 3 (P53817; physiological direction left-to-right; by similarity)

Literature: PMID:22605381, PMID:25383759
